Riboflavin biosynthesis in Corynebacterium aurimucosum (strain ATCC 700975 / DSM 44827 / CIP 107346 / CN-1) (Corynebacterium nigricans)

Class: Cofactor biosynthesis

Sub-pathway: riboflavin from 2-hydroxy-3-oxobutyl phosphate and 5-amino-6-(D-ribitylamino)uracil
Step 1 of 2: 6,7-dimethyl-8-ribityllumazine synthase, gene ribH (cauri_1194), UniProt C3PG33, EC 2.5.1.78
  (2S)-2-hydroxy-3-oxobutyl phosphate + 5-amino-6-(D-ribitylamino)uracil = 6,7-dimethyl-8-(1-D-ribityl)lumazine + phosphate + 2 H2O + H(+) [RHEA:26152]
  Function: Catalyzes the formation of 6,7-dimethyl-8-ribityllumazine by condensation of 5-amino-6-(D-ribitylamino)uracil with 3,4-dihydroxy-2-butanone 4-phosphate. This is the penultimate step in the biosynthesis of riboflavin.
  Evidence for the pathway: by sequence model
